Left side:
- nitroxyl: CHEBI:84879; formula HNO, charge 0; SMILES N=O
- O2 [dioxygen]: CHEBI:15379; formula O2, charge 0; SMILES O=O
- H(+) [hydron]: CHEBI:15378; formula H, charge 1; SMILES [H+]
- 2 x Fe(II)-[cytochrome c]: GENERIC:10350; reactive part Fe(2+) (CHEBI:29033)
Right side:
- 2 x Fe(III)-[cytochrome c]: GENERIC:14399; reactive part Fe(3+) (CHEBI:29034)
- nitrite: CHEBI:16301; formula NO2, charge -1; SMILES O=N[O-]
- H2O [water]: CHEBI:15377; formula H2O, charge 0; SMILES O
Reaction SMILES (left to right): N=O.[Fe+2].[Fe+2].O=O.[H+]>>[Fe+3].[Fe+3].O=N[O-].[H]O[H]
Status: approved, chemically balanced.

Literature: PMID:8920986, PMID:9082922, PMID:8253206

These participants make up RHEA:45044: nitroxyl + 2 Fe(II)-[cytochrome c] + O2 + H(+) = 2 Fe(III)-[cytochrome c] + nitrite + H2O
Cross-references: MetaCyc RXN-16319; KEGG R10914
Comment: Spontaneous reaction. RHEA:45044 part of RHEA:19969
